Target: RPL13AP3
Organism: Homo sapiens
Identifier: Q6NVV1
Protein name: Putative ribosomal protein uL13-like

Regulation collected from pathway and interaction resources:
1. FOXP3 (Forkhead box protein P3) regulates transcription of RPL13AP3 [HTRIdb; PMID 20554955]

Intercellular roles and location: intracellular